Pathway figure: Huyang Yangkun formula regulates the mitochondria pathway of ovarian granulosa cell apoptosis through FTO/m6A-P53 pathway
Paper: Huyang Yangkun formula regulates the mitochondria pathway of ovarian granulosa cell apoptosis through FTO/m6A-P53 pathway. Yang Li, et al. Front Pharmacol. 2024;15(NA). PMC11581872, F8
Possible Homo sapiens genes, matched automatically to the figure's text: METTL3, METTL14, FTO, BCL2, MCL1, BAX, CASP3

Caption: The anti-apoptotic mechanism of Huyang Yangkun formula regulates the apoptotic signaling pathway of mitochondrial P53/BCL-2 family in ovarian granulosa cells through FTO/m6A-RNA
